# 2-methylmaleate hydratase
KEGG reaction R03898
Also called: D-erythro-3-methylmalate hydro-lyase (2-methylmaleate-forming)

Equation:
2-Methylmaleate + H2O <=> D-erythro-3-Methylmalate

Compounds:
  H2O (C00001, H2O)
  2-Methylmaleate (C02226, C5H6O4)
  D-erythro-3-Methylmalate (C06032, C5H8O5)

Substrate-product pairs:
  2-Methylmaleate / D-erythro-3-Methylmalate (RC00977)

Pathways:
  Valine, leucine and isoleucine biosynthesis (map00290)
  C5-Branched dibasic acid metabolism (map00660)
  Metabolic pathways (map01100)
  2-Oxocarboxylic acid metabolism (map01210)
  Biosynthesis of amino acids (map01230)

Modules:
  Isoleucine biosynthesis, pyruvate => 2-oxobutanoate (M00535)

Enzymes:
  (R)-2-methylmalate dehydratase (EC 4.2.1.35)

Orthologs:
  3-isopropylmalate/(R)-2-methylmalate dehydratase large subunit (leuC, IPMI-L, K01703): Arabidopsis IIL1; E. coli leuC
  3-isopropylmalate/(R)-2-methylmalate dehydratase small subunit (leuD, IPMI-S, K01704): Arabidopsis AT2G43090; E. coli leuD

Cross-references:
  RHEA: 42427
